MNXR119268: bacterial non-heme ferritin

Reaction: 4 Fe(2+) + O2 + 6 H2O = 4 [FeO(OH)] monomer + 8 H(+)
Mass and charge balanced.
Compounds:
- Fe(2+) (MNXM1370983; chebi:29033), Fe, charge 2, SMILES [Fe+2]
- O2 (MNXM735438; chebi:15379), O2, charge 0, SMILES O=O
- H2O (WATER; mnx:WATER), H2O, charge 0, SMILES [H]O[H]
- [FeO(OH)] monomer (MNXM163706; metacycM:CPD-16500), HFeO2, charge 0, SMILES [H]O[Fe]=O
- H(+) (MNXM1; mnx:PROTON), H, charge 1, SMILES [H+]
EC numbers: 1.16.3.2 (bacterial non-heme ferritin)

The same reaction in each source database:
- MetaCyc RXN-15294: 4 Fe2+ + dioxygen + 6 H2O => 4 [FeO(OH)] monomer + 8 H+
